Pathway: tetrahydrofolate interconversion
Organism: Haloarcula marismortui (strain ATCC 43049 / DSM 3752 / JCM 8966 / VKM B-1809) (Halobacterium marismortui)

Class: One-carbon metabolism

Member: Formate--tetrahydrofolate ligase, gene fhs (pNG7380), UniProt Q5V5Y2, EC 6.3.4.3
  (6S)-5,6,7,8-tetrahydrofolate + formate + ATP = (6R)-10-formyltetrahydrofolate + ADP + phosphate [RHEA:20221]
  Evidence for the pathway: by sequence model
Member: Bifunctional protein FolD 1, gene folD1 (rrnAC0996), UniProt Q5V3D9, EC 1.5.1.5, 3.5.4.9
  (6R)-5,10-methylene-5,6,7,8-tetrahydrofolate + NADP(+) = (6R)-5,10-methenyltetrahydrofolate + NADPH [RHEA:22812]
  (6R)-5,10-methenyltetrahydrofolate + H2O = (6R)-10-formyltetrahydrofolate + H(+) [RHEA:23700]
  Function: Catalyzes the oxidation of 5,10-methylenetetrahydrofolate to 5,10-methenyltetrahydrofolate and then the hydrolysis of 5,10-methenyltetrahydrofolate to 10-formyltetrahydrofolate.
  Evidence for the pathway: by sequence model
Member: Bifunctional protein FolD 2, gene folD2 (pNG7328), UniProt Q5V630, EC 1.5.1.5, 3.5.4.9
  (6R)-5,10-methylene-5,6,7,8-tetrahydrofolate + NADP(+) = (6R)-5,10-methenyltetrahydrofolate + NADPH [RHEA:22812]
  (6R)-5,10-methenyltetrahydrofolate + H2O = (6R)-10-formyltetrahydrofolate + H(+) [RHEA:23700]
  Evidence for the pathway: by sequence model
Member: Serine hydroxymethyltransferase, gene glyA (rrnAC0999), UniProt Q5V3D7, EC 2.1.2.1
  (6R)-5,10-methylene-5,6,7,8-tetrahydrofolate + glycine + H2O = (6S)-5,6,7,8-tetrahydrofolate + L-serine [RHEA:15481]
  Cofactors: pyridoxal 5'-phosphate
  Location: Cytoplasm
  Evidence for the pathway: by sequence model
